A biochemical reaction

## Equation
2,3-Dihydroxy-3-methylbutanoate <=> 3-Methyl-2-oxobutanoic acid + H2O

## Compounds
H2O (C00001, H2O)
3-Methyl-2-oxobutanoic acid (C00141, C5H8O3)
2,3-Dihydroxy-3-methylbutanoate (C04039, C5H10O4)

## Substrate-product pairs
3-Methyl-2-oxobutanoic acid / 2,3-Dihydroxy-3-methylbutanoate (RC00468)

This reaction is 2,3-dihydroxy-3-methylbutanoate hydro-lyase.
KEGG reaction R01209

## Enzymes
dihydroxy-acid dehydratase (EC 4.2.1.9)

## Orthologs
dihydroxy-acid dehydratase (ilvD, K01687): budding yeast ILV3; Arabidopsis AT3G23940; E. coli ilvD

## Cross-references
RHEA: 20939
